MNXR102389: Phosphatidate reversible transport mitochondrial (yeast specific)

Reaction: Phosphatidate (yeast specific) [side 1] = Phosphatidate (yeast specific) [side 2]
Mass and charge balanced. Transport between compartments.
Compounds:
- Phosphatidate (yeast specific) (MNXM2554; biggM:pa_SC)

The same reaction in each source database:
- BiGG PAtm_SC (Phosphatidate reversible transport mitochondrial (yeast specific)): Phosphatidate  yeast specific C3540H6544O800P100 [mitochondrion] = Phosphatidate  yeast specific C3540H6544O800P100 [cytosol]
